MNXR170607: reaction in the MetaNetX namespace

Reaction: D-alanine + A + H2O = AH2 + pyruvate + NH4(+)
Not balanced or not checked.

The same reaction in each source database:
- Rhea 55948: D-alanine + A + H2O = pyruvate + AH2 + NH4(+)
